Propoxur
Culex pipiens, Comparative Toxicogenomics Database, MeSH D001074

Interactions in context:
- ACHE protein affects the susceptibility to Propoxur (PMID 19830865)
- ALPHA-EST2 gene affects the susceptibility to Propoxur (PMID 19496425)
- BE2 gene affects the susceptibility to Propoxur (PMID 19496425)
